SynGO synapse annotation of SRGAP3
Organism: Homo sapiens
Type: Gene Ontology causal activity model
Rationale: Figure 13b, c: immunofluorescence imaging of cultured hippocampal neurons showed overexpressed SRGAP3 was enriched in dendritic spines at a ratio of 1.32 compared to diffuse GFP with a ratio of 0.99.. Experimental description: M&M: "Briefly, the hippocampi of embryonal day 17 Wistar rat fetuses of either sex were dissected and brains obtained." Wild-type mCherry-tagged α-actinin 4 (ACTN4) "Briefly, entry clones [clone-IDs: 100011237 (ACTN4) and 100069053 (SrGAP3)] from the human ORFeome collaboration library were transferred into mCherry-tagged mammalian expression destination vectors using standard LR Gateway cloning."

Annotated activities:
1. activity of SRGAP3 [PMID 30123108]
   occurs in: postsynapse (part of hippocampal formation) [PMID 30123108]

Gene products: SRGAP3